GNA12: innate immunity interactions
Curated in InnateDB. Organism: Homo sapiens.

- GNA12 interacts with POLR2F (transcriptional regulation; GNA12 dna). chromatin immunoprecipitation assay, lymphocyte, Burkitt lymphoma cell line, PMID 23994473